Angiogenesis in Lung Cancer: Understanding the Roles of Growth Factors
Angiogenesis in Lung Cancer: Understanding the Roles of Growth Factors. Tchawe Yvan Sinclair Ngaha, et al. Cancers (Basel). 2023 Sep;15(18):4648. PMC10526378, F1

Associated receptors and their signaling pathways involved in angiogenesis. On the figure we can identify the different angiogenesis receptors and the pathways they stimulate. These stimulations ultimately lead to a variety of processes involved in angiogenesis, such as cell proliferation, migration, and survival. EGFR stimulates the RAS/RAF/ERK/MAPK (also called MAPK-ERK) and the PI3K/Akt signaling pathways. These pathways are also stimulated by VGFR, PDGF, and FGFR. The latter (FDFR) also triggers the STAT3/NF-κβ pathway. Data source: Review article “Molecular mechanisms involved in angiogenesis and potential target of anti-angiogenesis in human glioblastomas” by Xu Y, Yuan FE, Chen QX, and Liu BH [] and published in an open access journal.

Possible Homo sapiens genes, matched automatically to the figure's text: MTOR, EGFR, STAT3
